MNXR105409: Cholate exchange

Reaction: cholate (MNXM1371683) [side 1] = cholate (MNXM1371683) [side 2]
Mass and charge balanced. Transport between compartments.

The same reaction in each source database:
- BiGG EX_cholate_e (Cholate exchange): Cholate c [model boundary] = Cholate c [extracellular]
- BiGG HMR_1665 (Cholate Coenzyme A Ligase): Cholate c [cytosol] = Cholate c [peroxisome]
- BiGG HMR_1666 (Cholate Coenzyme A Ligase): Cholate c [cytosol] = Cholate c [mitochondrion]
- BiGG SK_cholate_c (Sink for Cholate): Cholate c [model boundary] = Cholate c [cytosol]
- BiGG r0970 (Active transport): Cholate c [endoplasmic reticulum] = Cholate c [cytosol]
- MetaCyc TRANS-RXN0-527 (cholate diffusion): cholate [outside] => cholate [inside]
- Rhea 72683: cholate(out) = cholate(in)
- SABIO-RK 15923: 3alpha,7alpha,12alpha-Trihydroxy-5beta-cholanate [inside] <=> 3alpha,7alpha,12alpha-Trihydroxy-5beta-cholanate [outside]
- ModelSEED rxn47305: Cholate [outside] = Cholate [inside]
- VMH CHOLATEtex: Cholate [extracellular] => Cholate [periplasm]
- VMH HMR_1665: Cholate [peroxisome] => Cholate [cytosol]
- VMH HMR_1666: Cholate [mitochondrion] => Cholate [cytosol]
- VMH r0970: Cholate [cytosol] => Cholate [endoplasmic reticulum]
